# (E)-beta-Ocimene
KEGG compound C09873
Also called: beta-Ocimene

Properties:
Formula: C10H16
Exact mass: 136.1252
Mol weight: 136.23

Reactions:
Geranyl diphosphate <=> (E)-beta-Ocimene + Diphosphate (R09962, EC 4.2.3.106)

Classification:
Lipids > PR  Prenol lipids > PR01 Isoprenoids > PR0102 C10 isoprenoids (monoterpenes) > PR010201 Acyclic monoterpenoids
Phytochemical compounds > Terpenoids > Monoterpenoids (C10) > Linear monoterpenes

Cross-references:
CAS: 3779-61-1 13877-91-3
PubChem: 12059
LIPIDMAPS: LMPR0102010021
KNApSAcK: C00000862 C00029335
NIKKAJI: J10.705K
